nrgAB
Bacillus subtilis 168, DBTBS 4.1

Genes
Genes Synonyms Direction Genome position Function COG ID
nrgA
+ 3755812..3757026 ammonium transporter
 
nrgB
+ 3757038..3757388 nitrogen-regulated PII-like protein
 

Operon evidence: primer extension analysis of nrgA and nrgB transcripts; Northern blotting (1.6 kb transcript)
Reference: Wray LV Jr, et al. (1994), Yoshida K, et al. (2003)

Promoters

Binding factor Regulation Location Absolute position Binding seq.(cis-element) Experimental evidence
SigA Promoter -47:+18 3756698..3756762 TCTTACATGAAAATGTTTTATCATTCTTTTTTCTCTATAATGAAGAAATATAATAATTGCTTTTT Wray LV Jr, et al. (1994): PE
TnrA Positive -57:-41 3756688..3756704 TGTCAGGAAATCTTACA Wray LV Jr, et al. (1996): RG DB
Yoshida K, et al. (2003): AR HM GS

Terminator

Terminator sequence Absolute position Position from stop codon Free energy [kcal/mol] Downstream of
GGTACGAGATTCGGACACTCCGGATCTCTTTTTTTGTGCACAG
     >>>>>>>>>>   <<<<<<<<<<
3758376..3758398
988..1010
-15.8
nrgB
